Regulon: LldR regulon
Species: Desulfovibrio vulgaris str. Miyazaki F
Database: RegPrecise 3
Biological process: Lactate utilization
Effector: L-lactate
Regulator family: GntR/Others
Regulator locus tag: DvMF_1205
Regulog: LldR - Desulfovibrionales
Regulator type: Transcription factor
Regulation mode: repressor
Size: 2 genes in 1 operons
Method: comparative genomics reconstruction; positions are relative to the first gene's start codon

Regulated operons:
Operon lldR-lldD
  Sites: AATTGGTTCAACCAGTG at -77 (score 5); GAGTGGTTGTACCAATT at -61 (score 5.6)
  lldR (DvMF_1205): Lactate-responsive regulator LldR, GntR family
  lldD (DvMF_1204): L-lactate dehydrogenase, FMN-dependent
